Lipoprotein biosynthesis (diacylglyceryl transfer) in Ureaplasma urealyticum serovar 10 (strain ATCC 33699 / Western)

Class: Protein modification

Member: Phosphatidylglycerol--prolipoprotein diacylglyceryl transferase, gene lgt (UUR10_0081), UniProt B5ZAQ4, EC 2.5.1.145
  L-cysteinyl-[prolipoprotein] + a 1,2-diacyl-sn-glycero-3-phospho-(1'-sn-glycerol) = an S-1,2-diacyl-sn-glyceryl-L-cysteinyl-[prolipoprotein] + sn-glycerol 1-phosphate + H(+) [RHEA:56712]
  Location: Cell membrane; Multi-pass membrane protein
  Function: Catalyzes the transfer of the diacylglyceryl group from phosphatidylglycerol to the sulfhydryl group of the N-terminal cysteine of a prolipoprotein, the first step in the formation of mature lipoproteins.
  Evidence for the pathway: by sequence model
